CSH1 (chorionic somatomammotropin hormone 1 (placental lactogen))
Signalling relations curated in SPIKE. Organism: Homo sapiens.

- Interacts with: AK2 (Y2H) [PMID 17145710]; DSTN (Y2H) [PMID 17145710]; EIF6 (Y2H) [PMID 17145710]; JUP (Y2H) [PMID 17145710]; HNRNPC (Y2H) [PMID 17145710]; NUDT5 (Y2H) [PMID 17145710]; DNAJC8 (Y2H) [PMID 17145710]; MAPRE1 (Y2H) [PMID 17145710]; RANBP1 (Y2H) [PMID 17145710]; CACYBP (Y2H) [PMID 17145710]; TMCO1 (Y2H) [PMID 17145710]; CSNK2B (Y2H) [PMID 17145710]; RPS19 (Y2H) [PMID 17145710]; RPS3A (Y2H) [PMID 17145710]; SMAD4 (IP) [PMID 16189514]; SMAD9 (IP) [PMID 16189514]; DUT (Y2H) [PMID 17145710]; DSP (Y2H) [PMID 17145710]; DSG1 (Y2H) [PMID 17145710]; LTA4H (Y2H) [PMID 17145710]; MAGOH (Y2H) [PMID 17145710]; EEF1B2 (Y2H) [PMID 17145710]; EIF2S3 (Y2H) [PMID 17145710]; ECHS1 (Y2H) [PMID 17145710]; PTGES3 (Y2H) [PMID 17145710]
- Interacts with: EIF3M (Y2H) [PMID 17145710]; CUL2 (Y2H) [PMID 17145710]; EIF3I (Y2H) [PMID 17145710]; ALK (Y2H) [PMID 17145710]; PPP2CB (Y2H) [PMID 17145710]; PSMD12 (Y2H) [PMID 17145710]; PSMD13 (Y2H) [PMID 17145710]; PSMD3 (Y2H) [PMID 17145710]; ANXA2 (Y2H) [PMID 17145710]; PSMB3 (Y2H) [PMID 17145710]; PSMC3 (Y2H) [PMID 17145710]; PSMC2 (Y2H) [PMID 17145710]; PSMA3 (Y2H) [PMID 17145710]; MAPK3 (Y2H) [PMID 17145710]; PRLR (Y2H) [PMID 17145710]; UBE2D3 (Y2H) [PMID 17145710]; U2AF2 (Y2H) [PMID 17145710]; TMEM263 (Y2H) [PMID 17145710]; FABP5 (Y2H) [PMID 17145710]; DDX21 (Y2H) [PMID 17145710]; CISD2 (Y2H) [PMID 17145710]; NPEPPS (Y2H) [PMID 17145710]; SEPTIN2 (Y2H) [PMID 17145710]; ACAT1 (Y2H) [PMID 17145710]; DNAJB6 (Y2H) [PMID 17145710]
- Interacts with: APRT (Y2H) [PMID 17145710]; H2BC5 (Y2H) [PMID 17145710]; MTHFD1 (Y2H) [PMID 17145710]; ADRM1 (Y2H) [PMID 17145710]; PSME3 (Y2H) [PMID 17145710]; GSTM3 (Y2H) [PMID 17145710]; PCBP1 (Y2H) [PMID 17145710]; PDHB (Y2H) [PMID 17145710]; PFDN5 (Y2H) [PMID 17145710]; GHR (Y2H) [PMID 17145710]; GDI2 (Y2H) [PMID 17145710]; CALM1 (Y2H) [PMID 17145710]; RHOC (Y2H) [PMID 17145710]; TKT (Y2H) [PMID 17145710]; CAPZB (Y2H) [PMID 17145710]; EIF3L (Y2H) [PMID 17145710]; SORD (Y2H) [PMID 17145710]; FSCN1 (Y2H) [PMID 17145710]; MET [PMID 7731718]; SARS1 (Y2H) [PMID 17145710]; CLPP (Y2H) [PMID 17145710]; STRAP (Y2H) [PMID 17145710]; CYCS (Y2H) [PMID 17145710]; ERLEC1 (Y2H) [PMID 17145710]